silent mating-type cassette heterochromatin formation (GO:0030466)
GO-CAM causal activity model. Organism: Schizosaccharomyces pombe.

Activities:
1. MAP kinase kinase activity, enabled by wis1 [direct assay: PMID 9718372]
   occurs in: nucleus [PMID 12181336]
   part of: positive regulation of silent mating-type cassette heterochromatin formation [PMID 15292231]
   directly positively regulates (+) step 2 (sty1 MAP kinase activity) [direct assay: PMID 9718372]
2. MAP kinase activity, enabled by sty1 [direct assay: PMID 10398679, PMID 18272791, PMID 8824588, PMID 9136929, PMID 9251044]
   occurs in: chromatin [PMID 33410907]
   part of: positive regulation of silent mating-type cassette heterochromatin formation [PMID 15292231]
   directly positively regulates (+) step 3 (atf1-pcr1 complex chromatin-protein adaptor activity) [direct assay: PMID 10398679, PMID 18272791, PMID 8824588, PMID 9136929, PMID 9251044]
3. chromatin-protein adaptor activity, enabled by atf1-pcr1 complex (made of atf1, pcr1) [mutant phenotype: PMID 16246721]
   occurs in: mating-type region heterochromatin
   part of: silent mating-type cassette heterochromatin formation
   indirectly positively regulates (+) step 4 (clr3 histone H3K14 deacetylase activity, hydrolytic mechanism) [mutant phenotype: PMID 16246721]
4. histone H3K14 deacetylase activity, hydrolytic mechanism, enabled by clr3 [experimental: PMID 16079916]
   occurs in: mating-type region heterochromatin [PMID 16246721, PMID 17289569]
   part of: silent mating-type cassette heterochromatin formation [PMID 16246721]
   is causally upstream of, positive effect (+) step 20 (CLRC complex histone H3K9 methyltransferase activity) [experimental: PMID 16079916]
5. histone H3K9me/H3K9me2 demethylase activity, enabled by lsd1 [direct assay: PMID 17434129, PMID 17440621]
   occurs in: mating-type region heterochromatin [PMID 17371846]
   part of: silent mating-type cassette heterochromatin formation [PMID 32295063]
   is constitutively upstream of step 7 (sir2 histone H3K9 deacetylase activity, hydrolytic mechanism) [genetic interaction: PMID 32295063]
6. histone H3K9me/H3K9me2 demethylase activity, enabled by lsd2 [direct assay: PMID 17440621]
   occurs in: mating-type region heterochromatin [PMID 17371846]
   part of: silent mating-type cassette heterochromatin formation [PMID 32295063]
   is constitutively upstream of step 7 (sir2 histone H3K9 deacetylase activity, hydrolytic mechanism) [genetic interaction: PMID 32295063]
7. histone H3K9 deacetylase activity, hydrolytic mechanism, enabled by sir2 [experimental: PMID 16079916]
   occurs in: mating-type region heterochromatin [PMID 17446861]
   part of: silent mating-type cassette heterochromatin formation [PMID 16246721]
   is causally upstream of, positive effect (+) step 20 (CLRC complex histone H3K9 methyltransferase activity) [experimental: PMID 16079916]
8. chromatin-protein adaptor activity, enabled by swi6 [direct assay: PMID 22474355]
   occurs in: mating-type region heterochromatin [PMID 11283354, PMID 15372076, PMID 20929775, PMID 7660126]
   part of: silent mating-type cassette heterochromatin formation [PMID 15292231, PMID 1620099, PMID 16246721, PMID 8138176]
   is causally upstream of, positive effect (+) step 9 (hrr1 RNA helicase activity) [direct assay: PMID 22474355]
9. RNA helicase activity, enabled by hrr1 [author statement supported by traceable reference: PMID 15607976]
   occurs in: mating-type region heterochromatin [PMID 15607976]
   part of: silent mating-type cassette heterochromatin formation [GO_REF:0000111]
   is causally upstream of, positive effect (+) step 14 (rdp1 RNA-directed RNA polymerase activity) [author statement supported by traceable reference: PMID 15607976]
10. H2A-H2B histone complex chaperone activity, enabled by FACT complex (made of pob3, spt16) [combinatorial computational and experimental, experimental: PMID 31837996, PMID 34731638]
   occurs in: mating-type region heterochromatin
   part of: silent mating-type cassette heterochromatin formation
   indirectly positively regulates (+) step 20 (CLRC complex histone H3K9 methyltransferase activity) [combinatorial computational and experimental, experimental: PMID 31837996, PMID 34731638]
11. activity of cid12
   occurs in: mating-type region heterochromatin [PMID 15607976]
   part of: silent mating-type cassette heterochromatin formation [GO_REF:0000111]
   is constitutively upstream of step 14 (rdp1 RNA-directed RNA polymerase activity) [direct assay, experimental, mutant phenotype: PMID 15607976, PMID 15615848, PMID 20062003]
12. activity of clr5
   occurs in: nucleus [PMID 21253571]
   part of: silent mating-type cassette heterochromatin formation [PMID 21253571]
13. RNA endonuclease activity producing 5'-phosphomonoesters, hydrolytic mechanism, enabled by ago1 [direct assay: PMID 24095277]
   occurs in: mating-type region heterochromatin [PMID 15475954]
   part of: silent mating-type cassette heterochromatin formation [PMID 15218150]
   directly positively regulates (+) step 19 (stc1 protein-macromolecule adaptor activity) [direct assay: PMID 24095277]
   is causally upstream of, positive effect (+) step 17 (tas3 protein-macromolecule adaptor activity) [direct assay: PMID 24095277]; step 14 (rdp1 RNA-directed RNA polymerase activity) [direct assay: PMID 24095277]
14. RNA-directed RNA polymerase activity, enabled by rdp1 [direct assay, experimental, mutant phenotype: PMID 15607976, PMID 15615848, PMID 20062003]
   occurs in: mating-type region heterochromatin [PMID 15615848]
   part of: silent mating-type cassette heterochromatin formation [PMID 15218150]
   is causally upstream of, positive effect (+) step 15 (dsh1 activity) [physical interaction: PMID 22895252]
   provides input for step 16 (dcr1 ribonuclease III activity) [direct assay, experimental, mutant phenotype: PMID 15607976, PMID 15615848, PMID 20062003]
15. activity of dsh1
   occurs in: mating-type region heterochromatin
   part of: silent mating-type cassette heterochromatin formation [PMID 22895252]
   is causally upstream of, positive effect (+) step 16 (dcr1 ribonuclease III activity) [physical interaction: PMID 22895252]
16. ribonuclease III activity, enabled by dcr1 [direct assay: PMID 12482946]
   occurs in: mating-type region heterochromatin
   part of: silent mating-type cassette heterochromatin formation [PMID 16246721]
   provides input for step 13 (ago1 RNA endonuclease activity producing 5'-phosphomonoesters, hydrolytic mechanism) [direct assay: PMID 12482946]
17. protein-macromolecule adaptor activity, enabled by tas3 [physical interaction: PMID 17531816]
   occurs in: mating-type region heterochromatin [PMID 15475954, PMID 15743828]
   part of: silent mating-type cassette heterochromatin formation [PMID 14704433]
   directly positively regulates (+) step 18 (chp1 protein binding) [physical interaction: PMID 17531816]
18. protein binding, enabled by chp1 [physical interaction: PMID 18345014, PMID 22474355]
   occurs in: mating-type region heterochromatin [PMID 15372076, PMID 15475954, PMID 15743828]
   part of: silent mating-type cassette heterochromatin formation [PMID 15372076, PMID 15743828]
   indirectly positively regulates (+) step 20 (CLRC complex histone H3K9 methyltransferase activity) [physical interaction: PMID 18345014, PMID 22474355]
19. protein-macromolecule adaptor activity, enabled by stc1 [physical interaction: PMID 20211136]
   occurs in: mating-type region heterochromatin
   part of: silent mating-type cassette heterochromatin formation [PMID 20211136]
   directly positively regulates (+) step 20 (CLRC complex histone H3K9 methyltransferase activity) [physical interaction: PMID 20211136]
20. histone H3K9 methyltransferase activity, enabled by CLRC complex (made of clr4, cul4, raf1, raf2, rbx1, rik1) [direct assay: PMID 11283354]
   occurs in: mating-type region heterochromatin
   part of: silent mating-type cassette heterochromatin formation
   provides input for step 23 (swi6 histone H3K9me2/3 reader activity) [direct assay: PMID 11283354]; step 22 (chp2 histone H3K9me2/3 reader activity) [direct assay: PMID 11283354]; step 21 (chp1 histone H3K9me2/3 reader activity) [direct assay: PMID 11283354]
21. histone H3K9me2/3 reader activity, enabled by chp1 [experimental: PMID 19362535]
   occurs in: mating-type region heterochromatin [PMID 15372076, PMID 15743828]
   part of: silent mating-type cassette heterochromatin formation [PMID 15372076, PMID 15743828]
22. histone H3K9me2/3 reader activity, enabled by chp2 [experimental: PMID 30110338]
   occurs in: mating-type region heterochromatin [PMID 15372076]
   part of: silent mating-type cassette heterochromatin formation [PMID 10835380]
   directly positively regulates (+) step 24 (SHREC complex histone H3K14 deacetylase activity, hydrolytic mechanism) [experimental: PMID 30110338]
23. histone H3K9me2/3 reader activity, enabled by swi6 [direct assay: PMID 11242054, PMID 22683269, PMID 22727667]
   occurs in: mating-type region heterochromatin [PMID 15372076, PMID 20929775]
   part of: silent mating-type cassette heterochromatin formation [PMID 15292231, PMID 16246721]
   directly positively regulates (+) step 24 (SHREC complex histone H3K14 deacetylase activity, hydrolytic mechanism) [direct assay: PMID 11242054, PMID 22683269, PMID 22727667]
24. histone H3K14 deacetylase activity, hydrolytic mechanism, enabled by SHREC complex (made of clr1, clr2, clr3, mit1)
   occurs in: mating-type region heterochromatin
   part of: silent mating-type cassette heterochromatin formation

Gene products: ago1, atf1, chp1, chp2, cid12, clr1, clr2, clr3, clr4, clr5, cul4, dcr1, dsh1, hrr1, lsd1, lsd2, mit1, pcr1, pob3, raf1, raf2, rbx1, rdp1, rik1, sir2, spt16, stc1, sty1, swi6, tas3, wis1